Relations of Homo sapiens (alpha-D-mannosyl)7-beta-D-mannosyl-diacetylchitobiosyl-L-asparagine, isoform B (protein) in Recon X, through Pathway Commons
These relations were computed from reaction records, so a cited paper may support only one of the underlying steps.

(alpha-D-mannosyl)7-beta-D-mannosyl-diacetylchitobiosyl-L-asparagine, isoform B (protein) is used to produce D-mannose [PMID 9592125, 10915796].